4-methylphenol:oxidized azurin oxidoreductase (methyl-hydroxylating)
KEGG reaction R02675

## Equation
4-Cresol + 4 Oxidized azurin + H2O <=> 4-Hydroxybenzaldehyde + 4 Reduced azurin + 4 H+

## Compounds
H2O (C00001, H2O)
H+ (C00080, H)
4-Hydroxybenzaldehyde (C00633, C7H6O2)
4-Cresol (C01468, C7H8O)
Oxidized azurin (C05357)
Reduced azurin (C05358)

## Substrate-product pairs
4-Hydroxybenzaldehyde / 4-Cresol (RC00769)

## Pathways
Toluene degradation (map00623)
Metabolic pathways (map01100)
Microbial metabolism in diverse environments (map01120)

## Enzymes
1.17.99.2 ethylbenzene hydroxylase (EC 1.17.9.1)

## Orthologs
4-cresol dehydrogenase (hydroxylating) flavoprotein subunit (pchF, K05797)
4-cresol dehydrogenase (hydroxylating) cytochrome subunit (pchC, K20200)

## Comment
two-step reaction (see R12133+R12134)
possibly intermediates (quinone methide and 4-hydroxybenzyl alcohol)
